MNXR158046: 3-hydroxacyl-CoA dehydrogenase (16:1 3-hydroxy-(9Z))

Reaction: 3-hydroxy-(9Z)-hexadecenoyl-CoA (MNXM1091798) + NAD(+) (MNXM8) = 3-oxo-(9Z)-hexadecenoyl-CoA (MNXM1091887) + NADH (MNXM10)
Not balanced or not checked.
Compounds:
- 3-hydroxy-(9Z)-hexadecenoyl-CoA (MNXM1091798; biggM:3hhd9coa)
- NAD(+) (MNXM8; chebi:57540), C21H26N7O14P2, charge -1, SMILES NC(=O)C1=CC=C[N+]([C@@H]2O[C@H](COP(=O)([O-])OP(=O)([O-])OC[C@H]3O[C@@H](N4C=NC5=C4N=CN=C5N)[C@H](O)[C@@H]3O)[C@@H](O)[C@H]2O)=C1
- 3-oxo-(9Z)-hexadecenoyl-CoA (MNXM1091887; biggM:3ohd9coa)
- NADH (MNXM10; chebi:57945), C21H27N7O14P2, charge -2, SMILES NC(=O)C1=CN([C@@H]2O[C@H](COP(=O)([O-])OP(=O)([O-])OC[C@H]3O[C@@H](N4C=NC5=C4N=CN=C5N)[C@H](O)[C@@H]3O)[C@@H](O)[C@H]2O)C=CC1

The same reaction in each source database:
- BiGG HADH161_3H9Z_m (3-hydroxacyl-CoA dehydrogenase (16:1 3-hydroxy-(9Z))): H+ + Nicotinamide adenine dinucleotide - reduced + 3-oxo-(9Z)-hexadecenoyl-CoA = Nicotinamide adenine dinucleotide + 3-hydroxy-(9Z)-hexadecenoyl-CoA
